# NtrC regulon

Organism: Shewanella piezotolerans WP3
Source: RegPrecise 3
Regulator type: Transcription factor
Regulation mode: activator
Size: 5 genes in 3 operons
Method: comparative genomics reconstruction; positions are relative to the first gene's start codon

Regulated operons:
- glnB-amtB. Site: TGCACCCGATTGGTGCA at -136 (score 5.4). Genes: glnB (swp_3956): nitrogen regulatory protein P-II 1; amtB (swp_3955): ammonium transporter.
- ntrB-ntrC. Sites: CGCACCATTTTGGTGCA at -79 (score 6.1); TGCACCATAGTGGTGCA at -66 (score 6); CGTTCCAAAATGGTGCA at -39 (score 4.8). Genes: ntrB (swp_0250): nitrogen regulation protein; ntrC (swp_0249): nitrogen regulation protein NR(I).
- glnA. Sites: TGCACGATTATGAAGCA at -218 (score 4.7); CGCACCAAAATGATCCA at -201 (score 4.8); CGCACCATTAGAGTGCA at -179 (score 4.9). Genes: glnA (swp_0268): glutamine synthetase, type I.

Biological process: Nitrogen assimilation
Effector: Phosphorylated NtrB, signal histidine kinase
Regulator family: Fis
Regulator locus tag: swp_0249
Regulog: NtrC - Shewanellaceae
